EC 3.1.2.11: acetoacetyl-CoA hydrolase

Class: Hydrolases (EC 3.-.-.-) > Acting on ester bonds (EC 3.1.-.-) > Thiolester hydrolases (EC 3.1.2.-)
Reaction catalysed:
- acetoacetyl-CoA + H2O = acetoacetate + CoA + H(+)
Rhea reactions: acetoacetyl-CoA + H2O = acetoacetate + CoA + H(+) (RHEA:15673)
Pathways recorded on its proteins:
- Lipid metabolism; fatty acid metabolism (2)

Swiss-Prot proteins (3 in 3 organisms):
- Homo sapiens (Human): ACOT8 (O14734)
- Mus musculus (Mouse): Acot8 (P58137)
- Rattus norvegicus (Rat): Acot8 (Q8VHK0)
